Cdx1 (MGI:MGI:88360)
GO-CAM causal activity model. Organism: Mus musculus.

Annotated activities:
- Cdx1 acts causally upstream of or within anterior/posterior pattern specification (occurs in axial skeleton cervical region) [PMID 11784046]
- Cdx1 acts causally upstream of or within anterior/posterior pattern specification (occurs in axial skeleton thoracic region) [PMID 11784046]
- Cdx1 acts causally upstream of or within positive regulation of transcription by RNA polymerase II (input Hoxa7) [PMID 7585967]
- Cdx1 acts causally upstream of or within bone morphogenesis [PMID 11784046]
- Cdx1 acts causally upstream of or within pattern specification process [PMID 11959827]